Candidate Homo sapiens genes, from OCR of the figure and alias matching: FAS, FADD, BAD, BCL2, MTOR, EIF4E, MYC

Caption: Anti-proliferation mechanism of limonene against cancer cells (modified from Shojaei et al. 2014 []). Limonene not only induces apoptosis by modulating the bcl-2 gene family and up-regulating pro-apoptotic proteins such as BAD and down-regulating anti-apoptotic proteins such as BCL2, but also by G1 arrest through SMAD regulation and by inhibiting metastasis through suppression of Myc caused by the vascular endothelial growth factor (VEGF) receptor/Akt pathway. : to inhibit the follow action.
Paper: Usage of Natural Volatile Organic Compounds as Biological Modulators of Disease. Min-Hee Kim, et al. Int J Mol Sci. 2021 Sep;22(17):9421. PMC8430758, F6
Pathway figure: Usage of Natural Volatile Organic Compounds as Biological Modulators of Disease
